Organism: Nitratidesulfovibrio vulgaris (strain DP4) (Desulfovibrio vulgaris)

Sub-pathway: (S)-dihydroorotate from bicarbonate
Step 1 of 3: Carbamoyl phosphate synthase small chain, gene carA (Dvul_0268), UniProt A1VA26, EC 6.3.5.5
  hydrogencarbonate + L-glutamine + 2 ATP + H2O = carbamoyl phosphate + L-glutamate + 2 ADP + phosphate + 2 H(+) [RHEA:18633]
  L-glutamine + H2O = L-glutamate + NH4(+) [RHEA:15889]
  Function: Small subunit of the glutamine-dependent carbamoyl phosphate synthetase (CPSase). CPSase catalyzes the formation of carbamoyl phosphate from the ammonia moiety of glutamine, carbonate, and phosphate donated by ATP, constituting the first step of 2 biosynthetic pathways, one leading to arginine and/or urea and the other to pyrimidine nucleotides. The small subunit (glutamine amidotransferase) binds and cleaves glutamine to supply the large subunit with the substrate ammonia.
  Evidence for the pathway: by sequence model
Step 2 of 3: Aspartate carbamoyltransferase catalytic subunit, gene pyrB (Dvul_0464), UniProt A1VAM1, EC 2.1.3.2
  carbamoyl phosphate + L-aspartate = N-carbamoyl-L-aspartate + phosphate + H(+) [RHEA:20013]
  Evidence for the pathway: by sequence model

Sub-pathway: UMP from orotate
Step 2 of 2: Orotidine 5'-phosphate decarboxylase, gene pyrF (Dvul_2083), UniProt A1VF83, EC 4.1.1.23
  orotidine 5'-phosphate + H(+) = UMP + CO2 [RHEA:11596]
  Function: Catalyzes the decarboxylation of orotidine 5'-monophosphate (OMP) to uridine 5'-monophosphate (UMP).
  Evidence for the pathway: by sequence model

Pathway: UMP biosynthesis via de novo pathway (pyrimidine metabolism) in Nitratidesulfovibrio vulgaris (strain DP4) (Desulfovibrio vulgaris).
